# Phenoxybenzamine
KEGG compound C07435

Properties:
Formula: C18H22ClNO
Exact mass: 303.1390
Mol weight: 303.82

Comment:
Same as: D08358

Cross-references:
CAS: 59-96-1
PubChem: 9639
ChEBI: 8077
NIKKAJI: J4.795C
